2'-N-Acetylparomamine (cpd17703) in ModelSEED biochemistry

formula C14H29N3O8, charge 2; SMILES CC(=O)N[C@H]1[C@@H](O[C@H]2[C@H](O)[C@@H](O)[C@H]([NH3+])C[C@@H]2[NH3+])O[C@H](CO)[C@@H](O)[C@@H]1O; InChIKey ARLIVUJSSKFVPL-JPYLPOILSA-P

Synonyms: (1R,3S,4R,5R,6S)-4-[(2-acetamido-2-deoxy-alpha-D-glucopyranosyl)oxy]-5,6-dihydroxycyclohexane-1,3-diaminium

KEGG C17582; MetaCyc CPD-14126; ChEBI 65010

Formed in:
- UDP-N-acetylglucosamine + 2-Deoxystreptamine <=> UDP + H+ + 2'-N-Acetylparomamine (rxn15848, EC 2.4.1.-, 2.4.1.283)
Consumed in:
- H2O + 2'-N-Acetylparomamine => Acetate + H+ + Paromamine (rxn15849, EC 3.5.1.-, 3.5.1.112)